Organism: Homo sapiens
Source: Ramilowski location, location

Members (5):
1. COL17A1, DST, ERBIN, ITGB4, PLEC

Category: hemidesmosome